A KEGG reference pathway (all organisms)

[Reaction sequence 1]
1. Acetyl-CoA <=> Acetoacetyl-CoA. Reaction R00238: 2 Acetyl-CoA <=> CoA + Acetoacetyl-CoA [EC 2.3.1.16, 2.3.1.9]. Catalysed by acetyl-CoA C-acetyltransferase (ACAT, atoB, K00626). Genes: human ACAT1, ACAT2; budding yeast ERG10; Arabidopsis AACT1, ACAT2; E. coli atoB, yqeF.
2. Acetoacetyl-CoA + Acetyl-CoA => (S)-3-Hydroxy-3-methylglutaryl-CoA. Reaction R01978: (S)-3-Hydroxy-3-methylglutaryl-CoA + CoA <=> Acetyl-CoA + H2O + Acetoacetyl-CoA [EC 2.3.3.10]. Catalysed by hydroxymethylglutaryl-CoA synthase (HMGCS, K01641). Genes: human HMGCS1, HMGCS2; budding yeast ERG13; Arabidopsis HMGS.
3. (S)-3-Hydroxy-3-methylglutaryl-CoA => (R)-Mevalonate. Reaction R02082: (R)-Mevalonate + CoA + 2 NADP+ <=> (S)-3-Hydroxy-3-methylglutaryl-CoA + 2 NADPH + 2 H+ [EC 1.1.1.34]. Catalysed by hydroxymethylglutaryl-CoA reductase (NADPH) (HMGCR, K00021). Genes: human HMGCR; budding yeast HMG2, HMG1; Arabidopsis HMG1, HMG2. Alternatively: Reaction R02081: (R)-Mevalonate + CoA + 2 NAD+ <=> (S)-3-Hydroxy-3-methylglutaryl-CoA + 2 NADH + 2 H+ [EC 1.1.1.88]. Catalysed by hydroxymethylglutaryl-CoA reductase (mvaA, K00054).
4. (R)-Mevalonate => (R)-5-Phosphomevalonate. Reaction R02245: ATP + (R)-Mevalonate <=> ADP + (R)-5-Phosphomevalonate [EC 2.7.1.36]. Catalysed by mevalonate kinase (MVK, mvaK1, K00869). Genes: human MVK; budding yeast ERG12; Arabidopsis MK.
5. (R)-5-Phosphomevalonate => trans-Anhydromevalonate 5-phosphate. Reaction R12894: (R)-5-Phosphomevalonate <=> trans-Anhydromevalonate 5-phosphate + H2O [EC 4.2.1.182]. Catalysed by phosphomecalonate degydratase small subunit (acnX2, K09128); phosphomecalonate degydratase large subunit (acnX1, K25517).
6. trans-Anhydromevalonate 5-phosphate => Isopentenyl phosphate. Reaction R12895: trans-Anhydromevalonate 5-phosphate <=> Isopentenyl phosphate + CO2 [EC 4.1.1.126]. Catalysed by flavin prenyltransferase (ubiX, bsdB, K03186); anhydromevalonate phosphate decarboxylase (K25518). Genes: budding yeast PAD1; E. coli ubiX.
  Alternative to steps 5-6: (R)-5-Phosphomevalonate => Isopentenyl phosphate. Reaction R10561: (R)-5-Phosphomevalonate + ATP <=> Isopentenyl phosphate + ADP + Orthophosphate + CO2 [EC 4.1.1.99]. Catalysed by phosphomevalonate decarboxylase (pmd, K17942).
7. From the product of step 3: (R)-Mevalonate => (R)-Mevalonate 3-phosphate. Reaction R10779: (R)-Mevalonate + ATP <=> (R)-Mevalonate 3-phosphate + ADP [EC 2.7.1.185]. Catalysed by mevalonate-3-kinase (K18689).
8. (R)-Mevalonate 3-phosphate => (R)-Mevalonate 3,5-bisphosphate. Reaction R10780: (R)-Mevalonate 3-phosphate + ATP <=> (R)-Mevalonate 3,5-bisphosphate + ADP [EC 2.7.1.186]. Catalysed by mevalonate-3-phosphate-5-kinase (K18690).
9. (R)-Mevalonate 3,5-bisphosphate => Isopentenyl phosphate. Reaction R10781: (R)-Mevalonate 3,5-bisphosphate <=> Isopentenyl phosphate + CO2 + Orthophosphate [EC 4.1.1.110]. Catalysed by bisphosphomevalonate decarboxylase (K22813).
10. Isopentenyl phosphate => Isopentenyl diphosphate. Reaction R10093: ATP + Isopentenyl phosphate <=> ADP + Isopentenyl diphosphate [EC 2.7.4.26]. Catalysed by isopentenyl phosphate kinase (ipk, K06981). Genes: Arabidopsis AT1G26640.
11. Reaction R01123: Isopentenyl diphosphate <=> Dimethylallyl diphosphate [EC 5.3.3.2]. Catalysed by isopentenyl-diphosphate Delta-isomerase (idi, IDI, K01823). Genes: human IDI1, IDI2; budding yeast IDI1; Arabidopsis IPP2, IPP1; E. coli idi.

[Reaction sequence 2]
1. D-Glyceraldehyde 3-phosphate + Pyruvate <=> 1-Deoxy-D-xylulose 5-phosphate. Reaction R05636: Pyruvate + D-Glyceraldehyde 3-phosphate <=> 1-Deoxy-D-xylulose 5-phosphate + CO2 [EC 2.2.1.7]. Catalysed by 1-deoxy-D-xylulose-5-phosphate synthase (dxs, K01662). Genes: Arabidopsis DXPS1, CLA1, DXPS3; E. coli dxs.
2. 1-Deoxy-D-xylulose 5-phosphate => 2-C-Methyl-D-erythritol 4-phosphate. Reaction R05688: 2-C-Methyl-D-erythritol 4-phosphate + NADP+ <=> 1-Deoxy-D-xylulose 5-phosphate + NADPH + H+ [EC 1.1.1.267]. Catalysed by 1-deoxy-D-xylulose-5-phosphate reductoisomerase (dxr, K00099). Genes: Arabidopsis DXR; E. coli dxr.
3. 2-C-Methyl-D-erythritol 4-phosphate => 4-(Cytidine 5'-diphospho)-2-C-methyl-D-erythritol. Reaction R05633: 2-C-Methyl-D-erythritol 4-phosphate + CTP <=> 4-(Cytidine 5'-diphospho)-2-C-methyl-D-erythritol + Diphosphate [EC 2.7.7.60]. Catalysed by 2-C-methyl-D-erythritol 4-phosphate cytidylyltransferase (ispD, K00991); 2-C-methyl-D-erythritol 4-phosphate cytidylyltransferase / 2-C-methyl-D-erythritol 2,4-cyclodiphosphate synthase (ispDF, K12506). Genes: Arabidopsis ISPD; E. coli ispD.
4. 4-(Cytidine 5'-diphospho)-2-C-methyl-D-erythritol => 2-Phospho-4-(cytidine 5'-diphospho)-2-C-methyl-D-erythritol. Reaction R05634: 4-(Cytidine 5'-diphospho)-2-C-methyl-D-erythritol + ATP <=> 2-Phospho-4-(cytidine 5'-diphospho)-2-C-methyl-D-erythritol + ADP [EC 2.7.1.148]. Catalysed by 4-diphosphocytidyl-2-C-methyl-D-erythritol kinase (ispE, K00919). Genes: Arabidopsis CDPMEK; E. coli ispE.
5. 2-Phospho-4-(cytidine 5'-diphospho)-2-C-methyl-D-erythritol => 2-C-Methyl-D-erythritol 2,4-cyclodiphosphate. Reaction R05637: 2-Phospho-4-(cytidine 5'-diphospho)-2-C-methyl-D-erythritol <=> 2-C-Methyl-D-erythritol 2,4-cyclodiphosphate + CMP [EC 4.6.1.12]. Catalysed by 2-C-methyl-D-erythritol 2,4-cyclodiphosphate synthase (ispF, K01770); 2-C-methyl-D-erythritol 4-phosphate cytidylyltransferase / 2-C-methyl-D-erythritol 2,4-cyclodiphosphate synthase (ispDF, K12506). Genes: Arabidopsis ISPF; E. coli ispF.
6. 2-C-Methyl-D-erythritol 2,4-cyclodiphosphate => 1-Hydroxy-2-methyl-2-butenyl 4-diphosphate. Reaction R08689: 2-C-Methyl-D-erythritol 2,4-cyclodiphosphate + 2 Reduced ferredoxin <=> 1-Hydroxy-2-methyl-2-butenyl 4-diphosphate + H2O + 2 Oxidized ferredoxin [EC 1.17.7.1]. Catalysed by (E)-4-hydroxy-3-methylbut-2-enyl-diphosphate synthase (gcpE, ispG, K03526). Genes: Arabidopsis HDS; E. coli ispG. Alternatively: Reaction R10859: 1-Hydroxy-2-methyl-2-butenyl 4-diphosphate + H2O + Oxidized flavodoxin <=> 2-C-Methyl-D-erythritol 2,4-cyclodiphosphate + Reduced flavodoxin [EC 1.17.7.3]. Catalysed by (E)-4-hydroxy-3-methylbut-2-enyl-diphosphate synthase (gcpE, ispG, K03526). Genes: Arabidopsis HDS; E. coli ispG.
7. 1-Hydroxy-2-methyl-2-butenyl 4-diphosphate => Isopentenyl diphosphate. Reaction R05884: 1-Hydroxy-2-methyl-2-butenyl 4-diphosphate + 2 Reduced ferredoxin + 2 H+ <=> Isopentenyl diphosphate + 2 Oxidized ferredoxin + H2O [EC 1.17.7.4]. Catalysed by 4-hydroxy-3-methylbut-2-en-1-yl diphosphate reductase (ispH, lytB, K03527). Genes: Arabidopsis HDR; E. coli ispH.
8. Isopentenyl diphosphate <=> Dimethylallyl diphosphate. Reaction R01123 (idi), as in step 11 of reaction sequence 1.

[Reaction sequence 3]
1. Acetyl-CoA <=> Acetoacetyl-CoA. Reaction R00238 (ACAT), as in step 1 of reaction sequence 1.
2. Acetoacetyl-CoA + Acetyl-CoA => (S)-3-Hydroxy-3-methylglutaryl-CoA. Reaction R01978 (HMGCS), as in step 2 of reaction sequence 1.
3. (S)-3-Hydroxy-3-methylglutaryl-CoA => (R)-Mevalonate. Reaction R02082 (HMGCR), as in step 3 of reaction sequence 1.
4. (R)-Mevalonate => (R)-5-Phosphomevalonate. Reaction R02245 (MVK), as in step 4 of reaction sequence 1.
5. (R)-5-Phosphomevalonate => (R)-5-Diphosphomevalonate. Reaction R03245: ATP + (R)-5-Phosphomevalonate <=> ADP + (R)-5-Diphosphomevalonate [EC 2.7.4.2]. Catalysed by phosphomevalonate kinase (mvaK2, K00938); phosphomevalonate kinase (PMVK, K13273). Genes: human PMVK; budding yeast ERG8; Arabidopsis AT1G31910.
6. (R)-5-Diphosphomevalonate => Isopentenyl diphosphate. Reaction R01121: ATP + (R)-5-Diphosphomevalonate <=> ADP + Orthophosphate + Isopentenyl diphosphate + CO2 [EC 4.1.1.33]. Catalysed by diphosphomevalonate decarboxylase (MVD, mvaD, K01597). Genes: human MVD; budding yeast MVD1; Arabidopsis MVD1, AT3G54250.
7. Isopentenyl diphosphate <=> Dimethylallyl diphosphate. Reaction R01123 (idi), as in step 11 of reaction sequence 1.

[Reaction sequence 4]
1. Dimethylallyl diphosphate + Isopentenyl diphosphate => Geranyl diphosphate. Reaction R01658: Dimethylallyl diphosphate + Isopentenyl diphosphate <=> Diphosphate + Geranyl diphosphate [EC 2.5.1.1]. Catalysed by farnesyl diphosphate synthase (FDPS, K00787); farnesyl diphosphate synthase (ispA, K00795); geranylgeranyl diphosphate synthase, type III (GGPS1, K00804); geranylgeranyl diphosphate synthase, type I (idsA, K13787); geranylgeranyl diphosphate synthase, type II (GGPS, K13789); geranyl diphosphate synthase (GPS, K14066). Genes: human FDPS, GGPS1; budding yeast ERG20, BTS1; Arabidopsis FPS2, FPS1, GGPS6, AT2G18620, GGPS4, GGPS2, AT3G14510, AT3G14530, GGPS3, AT3G20160, AT3G29430, AT3G32040, GGPS1, GGR, GPS1; E. coli ispA.
2. Geranyl diphosphate + Isopentenyl diphosphate => trans,trans-Farnesyl diphosphate. Reaction R02003: Geranyl diphosphate + Isopentenyl diphosphate <=> Diphosphate + trans,trans-Farnesyl diphosphate [EC 2.5.1.10]. Catalysed by farnesyl diphosphate synthase (FDPS, K00787); farnesyl diphosphate synthase (ispA, K00795); geranylgeranyl diphosphate synthase, type III (GGPS1, K00804); geranylgeranyl diphosphate synthase, type I (idsA, K13787); geranylgeranyl diphosphate synthase, type II (GGPS, K13789). Genes: human FDPS, GGPS1; budding yeast ERG20, BTS1; Arabidopsis FPS2, FPS1, GGPS6, AT2G18620, GGPS4, GGPS2, AT3G14510, AT3G14530, GGPS3, AT3G20160, AT3G29430, AT3G32040, GGPS1, GGR; E. coli ispA.
3. trans,trans-Farnesyl diphosphate + Isopentenyl diphosphate => Geranylgeranyl diphosphate. Reaction R02061: trans,trans-Farnesyl diphosphate + Isopentenyl diphosphate <=> Diphosphate + Geranylgeranyl diphosphate [EC 2.5.1.29]. Catalysed by geranylgeranyl diphosphate synthase, type III (GGPS1, K00804); geranylgeranyl diphosphate synthase, type I (idsA, K13787); geranylgeranyl diphosphate synthase, type II (GGPS, K13789). Genes: human GGPS1; budding yeast BTS1; Arabidopsis GGPS6, AT2G18620, GGPS4, GGPS2, AT3G14510, AT3G14530, GGPS3, AT3G20160, AT3G29430, AT3G32040, GGPS1, GGR.

[Further reactions]
  Isopentenyl diphosphate => cis-1,4-Polyisoprene. Reaction R03917: n Isopentenyl diphosphate <=> cis-1,4-Polyisoprene + n Diphosphate [EC 2.5.1.20]. Enzyme: rubber cis-polyprenylcistransferase.
  Geranyl diphosphate + Isopentenyl diphosphate => 2-cis,6-trans-Farnesyl diphosphate. Reaction R08528: Geranyl diphosphate + Isopentenyl diphosphate <=> 2-cis,6-trans-Farnesyl diphosphate + Diphosphate [EC 2.5.1.68]. Catalysed by short-chain Z-isoprenyl diphosphate synthase (uppS, K12503).
  2-cis,6-trans-Farnesyl diphosphate => trans,octacis-Decaprenyl diphosphate. Reaction R09244: 2-cis,6-trans-Farnesyl diphosphate + 7 Isopentenyl diphosphate <=> trans,octacis-Decaprenyl diphosphate + 7 Diphosphate [EC 2.5.1.86]. Catalysed by trans,polycis-decaprenyl diphosphate synthase (K14215).
  2-cis,6-trans-Farnesyl diphosphate => trans,polycis-Polyprenyl diphosphate. Reaction R09731: 2-cis,6-trans-Farnesyl diphosphate + n Isopentenyl diphosphate <=> n Diphosphate + trans,polycis-Polyprenyl diphosphate [EC 2.5.1.88]. Catalysed by trans,polycis-polyprenyl diphosphate synthase (K21273).
  Geranyl diphosphate + Isopentenyl diphosphate => 2-cis,6-cis-Farnesyl diphosphate. Reaction R09633: Dimethylallyl diphosphate + 2 Isopentenyl diphosphate <=> 2 Diphosphate + 2-cis,6-cis-Farnesyl diphosphate [EC 2.5.1.92]. Catalysed by (2Z,6Z)-farnesyl diphosphate synthase (ZFPS, K15887).
  Dimethylallyl diphosphate => Isoprene. Reaction R08199: Dimethylallyl diphosphate <=> Isoprene + Diphosphate [EC 4.2.3.27]. Catalysed by isoprene synthase (ispS, K12742).
  1-Hydroxy-2-methyl-2-butenyl 4-diphosphate => Dimethylallyl diphosphate. Reaction R08210: Dimethylallyl diphosphate + 2 Oxidized ferredoxin + H2O <=> 1-Hydroxy-2-methyl-2-butenyl 4-diphosphate + 2 Reduced ferredoxin + 2 H+ [EC 1.17.7.4]. Catalysed by 4-hydroxy-3-methylbut-2-en-1-yl diphosphate reductase (ispH, lytB, K03527). Genes: Arabidopsis HDR; E. coli ispH.
  Geranyl diphosphate => all-trans-Nonaprenyl diphosphate. Reaction R09250: Geranyl diphosphate + 7 Isopentenyl diphosphate <=> all-trans-Nonaprenyl diphosphate + 7 Diphosphate [EC 2.5.1.84]. Catalysed by all-trans-nonaprenyl-diphosphate synthase (SPS, sds, K05356). Genes: Arabidopsis SPS2, SPS1.
  trans,trans-Farnesyl diphosphate => ditrans,polycis-Polyprenyl diphosphate. Reaction R05556: trans,trans-Farnesyl diphosphate + n Isopentenyl diphosphate <=> ditrans,polycis-Polyprenyl diphosphate + n Diphosphate [EC 2.5.1.87]. Catalysed by ditrans,polycis-polyprenyl diphosphate synthase (DHDDS, RER2, K11778); dehydrodolichyl diphosphate syntase complex subunit NUS1 (NUS1, K19177). Genes: human DHDDS, NUS1; budding yeast RER2, SRT1, NUS1; Arabidopsis LEW1, cPT1, AT2G23400, CPT, cPT4, cPT5, cPT6, AT5G58784, cPT8, cPT9.
  trans,trans-Farnesyl diphosphate => di-trans,poly-cis-Undecaprenyl diphosphate. Reaction R06447: trans,trans-Farnesyl diphosphate + 8 Isopentenyl diphosphate <=> di-trans,poly-cis-Undecaprenyl diphosphate + 8 Diphosphate [EC 2.5.1.31]. Catalysed by undecaprenyl diphosphate synthase (uppS, K00806). Genes: E. coli ispU.
  trans,trans-Farnesyl diphosphate => (2E,6E)-Farnesol. Reaction R08697: trans,trans-Farnesyl diphosphate + H2O <=> (2E,6E)-Farnesol + Diphosphate [EC 3.1.7.6]. Catalysed by acyclic sesquiterpene synthase (K15793).
  (2E,6E)-Farnesol <=> 2-trans,6-trans-Farnesal. Reaction R03264: (2E,6E)-Farnesol + NADP+ <=> 2-trans,6-trans-Farnesal + NADPH + H+ [EC 1.1.1.216]. Catalysed by NADP+-dependent farnesol dehydrogenase (FOHSDR, K15890).
  (2E,6E)-Farnesol => trans,trans-Farnesyl phosphate. Reaction R09849: (2E,6E)-Farnesol + CTP <=> trans,trans-Farnesyl phosphate + CDP [EC 2.7.1.216]. Catalysed by farnesol kinase (FOLK, K15892). Genes: Arabidopsis FOLK.
  trans,trans-Farnesyl phosphate => trans,trans-Farnesyl diphosphate. Reaction R09850: trans,trans-Farnesyl phosphate + CTP <=> trans,trans-Farnesyl diphosphate + CDP [EC 2.7.4.32]. Enzyme: farnesyl phosphate kinase.
  trans,trans-Farnesyl diphosphate => all-trans-Hexaprenyl diphosphate. Reaction R09245: trans,trans-Farnesyl diphosphate + 3 Isopentenyl diphosphate <=> all-trans-Hexaprenyl diphosphate + 3 Diphosphate [EC 2.5.1.83]. Catalysed by hexaprenyl diphosphate synthase (hexPS, COQ1, K05355); hexaprenyl diphosphate synthase small subunit (hexs-a, K21274); hexaprenyl diphosphate synthase large subunit (hexs-b, K21275). Genes: budding yeast COQ1.
  trans,trans-Farnesyl diphosphate => all-trans-Heptaprenyl diphosphate. Reaction R09247: trans,trans-Farnesyl diphosphate + 4 Isopentenyl diphosphate <=> all-trans-Heptaprenyl diphosphate + 4 Diphosphate [EC 2.5.1.30]. Catalysed by heptaprenyl diphosphate synthase component 1 (hepS, K00805); heptaprenyl diphosphate synthase component 2 (hepT, K24873).
  trans,trans-Farnesyl diphosphate => all-trans-Octaprenyl diphosphate. Reaction R09248: trans,trans-Farnesyl diphosphate + 5 Isopentenyl diphosphate <=> all-trans-Octaprenyl diphosphate + 5 Diphosphate [EC 2.5.1.90]. Catalysed by octaprenyl-diphosphate synthase (ispB, K02523). Genes: E. coli ispB.
  trans,trans-Farnesyl diphosphate => all-trans-Decaprenyl diphosphate. Reaction R09249: trans,trans-Farnesyl diphosphate + 7 Isopentenyl diphosphate <=> all-trans-Decaprenyl diphosphate + 7 Diphosphate [EC 2.5.1.91]. Catalysed by decaprenyl-diphosphate synthase subunit 1 (PDSS1, K12504); decaprenyl-diphosphate synthase subunit 2 (PDSS2, K12505). Genes: human PDSS1, PDSS2.
  trans,trans-Farnesyl diphosphate => S-Farnesyl protein. Reaction R09844: trans,trans-Farnesyl diphosphate + Protein-cysteine <=> S-Farnesyl protein + Diphosphate [EC 2.5.1.58]. Catalysed by protein farnesyltransferase subunit beta (FNTB, K05954); protein farnesyltransferase/geranylgeranyltransferase type-1 subunit alpha (FNTA, K05955). Genes: human CHURC1-FNTB, FNTB, FNTA; budding yeast RAM1, RAM2; Arabidopsis ERA1, FTA.
  S-Farnesyl protein => Protein C-terminal S-farnesyl-L-cysteine. Reaction R09845: S-Farnesyl protein + H2O <=> Protein C-terminal S-farnesyl-L-cysteine + Peptide [EC 3.4.24.84, 3.4.22.-]. Catalysed by STE24 endopeptidase (STE24, K06013); intramembrane prenyl-peptidase (RCE1, FACE2, K08658). Genes: human ZMPSTE24, RCE1; budding yeast STE24, RCE1; Arabidopsis ATSTE24, FACE2.
  Protein C-terminal S-farnesyl-L-cysteine => Protein C-terminal S-farnesyl-L-cysteine methyl ester. Reaction R04496: S-Adenosyl-L-methionine + Protein C-terminal S-farnesyl-L-cysteine <=> S-Adenosyl-L-homocysteine + Protein C-terminal S-farnesyl-L-cysteine methyl ester [EC 2.1.1.100]. Catalysed by protein-S-isoprenylcysteine O-methyltransferase (ICMT, STE14, K00587). Genes: human ICMT; budding yeast STE14; Arabidopsis ATSTE14B, STE14A.
  Protein C-terminal S-farnesyl-L-cysteine methyl ester => Protein C-terminal S-farnesyl-L-cysteine. Reaction R09846: Protein C-terminal S-farnesyl-L-cysteine + Methanol <=> Protein C-terminal S-farnesyl-L-cysteine methyl ester + H2O [EC 3.1.1.-]. Catalysed by prenylcysteine alpha-carboxyl methylesterase (PCME, K15889). Genes: Arabidopsis ICME-LIKE1, ICME-LIKE2, PCME.
  Reaction R09847: Protein C-terminal S-farnesyl-L-cysteine methyl ester <=> Farnesylcysteine.
  Farnesylcysteine => 2-trans,6-trans-Farnesal. Reaction R09562: Farnesylcysteine + Oxygen + H2O <=> 2-trans,6-trans-Farnesal + L-Cysteine + Hydrogen peroxide [EC 1.8.3.5, 1.8.3.6]. Catalysed by prenylcysteine oxidase / farnesylcysteine lyase (PCYOX1, FCLY, K05906). Genes: human PCYOX1; Arabidopsis FCLY.
  (2E,6E)-Farnesol <=> 2-trans,6-trans-Farnesal. Reaction R10412: (2E,6E)-Farnesol + NAD+ <=> 2-trans,6-trans-Farnesal + NADH + H+ [EC 1.1.1.354]. Catalysed by NAD+-dependent farnesol dehydrogenase (FLDH, K15891). Genes: Arabidopsis FLDH.
  Geranylgeranyl diphosphate => Phytyl diphosphate. Reaction R02063: Geranylgeranyl diphosphate + 3 H+ + 3 NADPH <=> Phytyl diphosphate + 3 NADP+ [EC 1.3.1.83]. Catalysed by geranylgeranyl diphosphate/geranylgeranyl-bacteriochlorophyllide a reductase (chlP, bchP, K10960). Genes: Arabidopsis AT1G74470.
  Geranylgeranyl diphosphate => all-trans-Pentaprenyl diphosphate. Reaction R07475: Geranylgeranyl diphosphate + Isopentenyl diphosphate <=> all-trans-Pentaprenyl diphosphate + Diphosphate [EC 2.5.1.81]. Catalysed by geranylfarnesyl diphosphate synthase (fgs, K28131).
  Geranylgeranyl diphosphate => all-trans-Hexaprenyl diphosphate. Reaction R09246: Geranylgeranyl diphosphate + 2 Isopentenyl diphosphate <=> all-trans-Hexaprenyl diphosphate + 2 Diphosphate [EC 2.5.1.82]. Catalysed by hexaprenyl diphosphate synthase (hexPS, COQ1, K05355); hexaprenyl diphosphate synthase (gdS-2, K21268). Genes: budding yeast COQ1.
  Geranylgeranyl diphosphate => all-trans-Nonaprenyl diphosphate. Reaction R09251: Geranylgeranyl diphosphate + 5 Isopentenyl diphosphate <=> all-trans-Nonaprenyl diphosphate + 5 Diphosphate [EC 2.5.1.85]. Catalysed by all-trans-nonaprenyl-diphosphate synthase (SPS, sds, K05356). Genes: Arabidopsis SPS2, SPS1.
  Geranylgeranyl diphosphate => tritrans,heptacis-Undecaprenyl diphosphate. Reaction R09730: Geranylgeranyl diphosphate + 7 Isopentenyl diphosphate <=> 7 Diphosphate + tritrans,heptacis-Undecaprenyl diphosphate [EC 2.5.1.89]. Catalysed by tritrans,polycis-undecaprenyl-diphosphate synthase [geranylgeranyl-diphosphate specific] (uppS, cpdS, K15888).

[Other compounds on the map]
  Polyprenol (C06081)

Name of this pathway: Terpenoid backbone biosynthesis
KEGG reference pathway map00900
Class: Metabolism > Metabolism of terpenoids and polyketides

Terpenoids, also known as isoprenoids, are a large class of natural products consisting of isoprene (C5) units. There are two biosynthetic pathways, the mevalonate pathway and the non-mevalonate pathway or the MEP/DOXP pathway, for the terpenoid building blocks: isopentenyl diphosphate (IPP) and dimethylallyl diphosphate (DMAPP). The action of prenyltransferases then generates higher-order building blocks: geranyl diphosphate (GPP), farsenyl diphosphate (FPP), and geranylgeranyl diphosphate (GGPP), which are the precursors of monoterpenoids (C10), sesquiterpenoids (C15), and diterpenoids (C20), respectively. Condensation of these building blocks gives rise to the precursors of sterols (C30) and carotenoids (C40). The MEP/DOXP pathway is absent in higher animals and fungi, but in green plants the MEP/DOXP and mevalonate pathways co-exist in separate cellular compartments. The MEP/DOXP pathway, operating in the plastids, is responsible for the formation of essential oil monoterpenes and linalyl acetate, some sesquiterpenes, diterpenes, and carotenoids and phytol. The mevalonate pathway, operating in the cytosol, gives rise to triterpenes, sterols, and most sesquiterpenes.

[Modules]
  C10-C20 isoprenoid biosynthesis, bacteria (M00364)
  C10-C20 isoprenoid biosynthesis, archaea (M00365)
  C10-C20 isoprenoid biosynthesis, plants (M00366)
  C10-C20 isoprenoid biosynthesis, non-plant eukaryotes (M00367)
  C5 isoprenoid biosynthesis, mevalonate pathway (M00095)
  C5 isoprenoid biosynthesis, non-mevalonate pathway (M00096)
  C5 isoprenoid biosynthesis, mevalonate pathway, archaea (M00849)

[Network elements (human)]
  N-Glycan precursor biosynthesis, farnesy-PP to P-Dol (N00675)
  Mevalonate pathway (N01635)

[Related pathways]
  Glycolysis / Gluconeogenesis (map00010)
  Steroid biosynthesis (map00100)
  Ubiquinone and other terpenoid-quinone biosynthesis (map00130)
  Cysteine and methionine metabolism (map00270)
  Indole diterpene alkaloid biosynthesis (map00403)
  N-Glycan biosynthesis (map00510)
  Monoterpenoid biosynthesis (map00902)
  Diterpenoid biosynthesis (map00904)
  Carotenoid biosynthesis (map00906)
  Zeatin biosynthesis (map00908)
  Sesquiterpenoid and triterpenoid biosynthesis (map00909)

[Cross-references]
  GO: 0009240 0016091

[References]
  Lange BM and Ghassemian M. Genome organization in Arabidopsis thaliana: a survey for genes involved in isoprenoid and chlorophyll metabolism. Plant Mol Biol 51:925-48 (2003) doi:10.1023/A:1023005504702
  Saiki R et al. Characterization of solanesyl and decaprenyl diphosphate synthases in mice and humans. FEBS J 272:5606-22 (2005) doi:10.1111/j.1742-4658.2005.04956.x
  Sato M et al. The yeast RER2 gene, identified by endoplasmic reticulum protein localization mutations, encodes cis-prenyltransferase, a key enzyme in dolichol synthesis. Mol Cell Biol 19:471-83 (1999) PMID:9858571
  Vannice JC et al. Identification in Haloferax volcanii of phosphomevalonate decarboxylase and isopentenyl phosphate kinase as catalysts of the terminal enzyme reactions in an  archaeal alternate mevalonate pathway. J Bacteriol 196:1055-63 (2014) doi:10.1128/JB.01230-13
  PubMed ids linked to this entry: 12777052, 16262699, 24375100, 9858571
